Curated chemical-gene interactions, Comparative Toxicogenomics Database
Organism: Capra hircus

Effects on cell and tissue processes:
- the compound results in increased microtubule depolymerization, in Brain (PMID 12390030)
- the compound results in decreased microtubule polymerization, in Brain (PMID 12390030)

Compound: Quercetin (MeSH D011794)
